Reactions of EC class 1.1.7 outside named pathways (BKMS-react)

- 4-hydroxybenzoyl-CoA reductase (EC 1.1.7.1): protocatechuyl-CoA + oxidized ferredoxin + H2O = 3-hydroxybenzoyl-CoA + reduced ferredoxin
   note: natural substrates
   ids: BRENDA BS454472
- 4-hydroxybenzoyl-CoA reductase (EC 1.1.7.1): 4-hydroxybenzoyl-CoA + reduced electron donor = benzoyl-CoA + oxidized electron donor + H2O
   note: natural substrates, generic
   ids: BRENDA BS454199